Organism: Homo sapiens
Specific function: Proton-coupled amino-acid transporter that mediates the transmembrane transport of L-histidine and some di- and tripeptides from inside the lysosome to the cytosol, and plays a key role in innate immune response (PubMed:16289537, PubMed:25238095, PubMed:29224352). Able to transport a variety of di- and tripeptides, including carnosine and some peptidoglycans (PubMed:29224352, PubMed:31073693). Transporter activity is pH-dependent and maximized in the acidic lysosomal environment (By similarity). Involved in the detection of microbial pathogens by toll-like receptors (TLRs) and NOD-like receptors (NLRs), probably by mediating transport of bacterial peptidoglycans across the endolysosomal membrane: catalyzes the transport of certain bacterial peptidoglycans, such as muramyl dipeptide (MDP), the NOD2 ligand, and L-alanyl-gamma-D-glutamyl-meso-2,6-diaminoheptanedioate (tri-DAP), the NOD1 ligand (PubMed:25238095, PubMed:29224352). Required for TLR7, TLR8 and TLR9-mediated type I interferon (IFN-I) productions in plasmacytoid dendritic cells (pDCs) (PubMed:25238095). Independently of its transporter activity, also promotes the recruitment of innate immune adapter TASL to endolysosome downstream of TLR7, TLR8 and TLR9: TASL recruitment leads to the specific recruitment and activation of IRF5 (PubMed:32433612). Required for isotype class switch recombination to IgG2c isotype in response to TLR9 stimulation (By similarity). Required for mast cell secretory-granule homeostasis by limiting mast cell functions and inflammatory responses (By similarity).
Domains: PTR2 (PF00854)

Associated metabolites:
Tripeptide

Gene Ontology:
Biological process: innate immune response; protein transport; ion transport; positive regulation of innate immune response; neutrophil degranulation; positive regulation of toll-like receptor 9 signaling pathway; dipeptide import across plasma membrane; histidine transport; L-histidine transmembrane export from vacuole; mast cell homeostasis; peptidoglycan transport; positive regulation of nucleotide-binding oligomerization domain containing 1 signaling pathway; positive regulation of nucleotide-binding oligomerization domain containing 2 signaling pathway; positive regulation of toll-like receptor 7 signaling pathway; positive regulation of toll-like receptor 8 signaling pathway; regulation of isotype switching to IgG isotypes; regulation of nucleotide-binding oligomerization domain containing signaling pathway
Cellular component: plasma membrane; early endosome membrane; lysosomal membrane; specific granule membrane; endolysosome membrane; integral component of endosome membrane; integral component of lysosomal membrane
Molecular function: dipeptide transmembrane transporter activity; L-histidine transmembrane transporter activity; peptide:proton symporter activity; peptidoglycan transmembrane transporter activity

References:
PMID 14702039, PMID 15489334, PMID 15498874, PMID 23186163, PMID 11741260, PMID 11741232, PMID 16289537, PMID 25238095, PMID 29224352, PMID 31073693, PMID 32433612

Protein: Solute carrier family 15 member 4 (gene SLC15A4, UniProt Q8N697, HMDBP13948); also called Peptide transporter 4, Peptide/histidine transporter 1, hPHT1